A compound

Properties:
* Formula: C10H20O7P2
* Exact mass: 314.0684
* Mol weight: 314.21

Reactions:
* Geranyl diphosphate <=> this compound (R10509, EC 5.5.1.22)

Name of this compound: (-)-Bornyl diphosphate
KEGG compound C20664
Also called: (2R,4S)-1,7,7-Trimethylbicyclo[2.2.1]hept-2-yl diphosphate

Cross-references:
* PubChem: 172232386
